Caption: IAA signaling pathway from IAA perception to action. After receiving the IAA signal, the interaction between the three protein families of auxin and key components promotes the production of up-regulated gene encoding GH3 protein to activate the downstream IAA signal.
Paper: Melatonin and Indole-3-Acetic Acid Synergistically Regulate Plant Growth and Stress Resistance. Min Zhang, et al. Cells. 2022 Oct;11(20):3250. PMC9600385, F3
Pathway figure: Melatonin and Indole-3-Acetic Acid Synergistically Regulate Plant Growth and Stress Resistance
